A drug

[Properties]
Formula: C63H85N8O17
Exact mass: 1225.6033
Mol weight: 1226.39

[Efficacy]
Antifungal

Name of this drug: Rezafungin (USAN/INN)
KEGG drug D11197

[Classification]
Antimicrobials > Antifungals > Cell membrane function inhibitor > Echinocandin

[Comment]
Treatment of candidemia and invasive candiasis
Chemical structure group: DG02946
Product (DG02946): D11198<US>

[Cross-references]
CAS: 1396640-59-7
PubChem: 384585176
